Selenocysteinyl-tRNA(Sec) biosynthesis: steps and enzymes across species

Class: Aminoacyl-tRNA biosynthesis. Curated in 812 organisms.

Sub-pathway: L-seryl-tRNA(Sec) from L-serine and tRNA(Sec)
Step 1 of 1:
- Serine--tRNA ligase (EC 6.1.1.11), 778 proteins: tRNA(Ser) + L-serine + ATP = L-seryl-tRNA(Ser) + AMP + diphosphate + H(+); tRNA(Sec) + L-serine + ATP = L-seryl-tRNA(Sec) + AMP + diphosphate + H(+)
- Type-2 serine--tRNA ligase (EC 6.1.1.11), 12 proteins: tRNA(Ser) + L-serine + ATP = L-seryl-tRNA(Ser) + AMP + diphosphate + H(+); tRNA(Sec) + L-serine + ATP = L-seryl-tRNA(Sec) + AMP + diphosphate + H(+)
- Serine--tRNA ligase, cytoplasmic (EC 6.1.1.11), 10 proteins: tRNA(Ser) + L-serine + ATP = L-seryl-tRNA(Ser) + AMP + diphosphate + H(+); tRNA(Sec) + L-serine + ATP = L-seryl-tRNA(Sec) + AMP + diphosphate + H(+)
- Serine--tRNA ligase 1 (EC 6.1.1.11), 4 proteins: tRNA(Ser) + L-serine + ATP = L-seryl-tRNA(Ser) + AMP + diphosphate + H(+); tRNA(Sec) + L-serine + ATP = L-seryl-tRNA(Sec) + AMP + diphosphate + H(+)
- Serine--tRNA ligase 2 (EC 6.1.1.11), 4 proteins: tRNA(Ser) + L-serine + ATP = L-seryl-tRNA(Ser) + AMP + diphosphate + H(+); tRNA(Sec) + L-serine + ATP = L-seryl-tRNA(Sec) + AMP + diphosphate + H(+)
- Serine--tRNA ligase, mitochondrial (EC 6.1.1.11), 3 proteins: tRNA(Ser) + L-serine + ATP = L-seryl-tRNA(Ser) + AMP + diphosphate + H(+); tRNA(Sec) + L-serine + ATP = L-seryl-tRNA(Sec) + AMP + diphosphate + H(+)
- Probable serine--tRNA ligase, cytoplasmic (EC 6.1.1.11), 1 protein: tRNA(Ser) + L-serine + ATP = L-seryl-tRNA(Ser) + AMP + diphosphate + H(+); tRNA(Sec) + L-serine + ATP = L-seryl-tRNA(Sec) + AMP + diphosphate + H(+)
- Serine--tRNA ligase, chloroplastic/mitochondrial (EC 6.1.1.11), 1 protein: tRNA(Ser) + L-serine + ATP = L-seryl-tRNA(Ser) + AMP + diphosphate + H(+); tRNA(Sec) + L-serine + ATP = L-seryl-tRNA(Sec) + AMP + diphosphate + H(+)

Sub-pathway: selenocysteinyl-tRNA(Sec) from L-seryl-tRNA(Sec) (archaeal/eukaryal route)
Step 1 of 2:
- L-seryl-tRNA(Sec) kinase (EC 2.7.1.164), 5 proteins: L-seryl-tRNA(Sec) + ATP = O-phospho-L-seryl-tRNA(Sec) + ADP
Step 2 of 2:
- O-phosphoseryl-tRNA(Sec) selenium transferase (EC 2.9.1.2), 12 proteins: O-phospho-L-seryl-tRNA(Sec) + selenophosphate + H2O = L-selenocysteinyl-tRNA(Sec) + 2 phosphate

Sub-pathway: selenocysteinyl-tRNA(Sec) from L-seryl-tRNA(Sec) (bacterial route)
Step 1 of 1:
- L-seryl-tRNA(Sec) selenium transferase (EC 2.9.1.1), 127 proteins: L-seryl-tRNA(Sec) + selenophosphate + H(+) = L-selenocysteinyl-tRNA(Sec) + phosphate
